YRA1 (SGD:S000002789)
GO-CAM causal activity model. Organism: Saccharomyces cerevisiae S288C.

Annotated activities:
- YRA1 has RNA binding [direct assay: PMID 11390651]
- YRA1 has RNA helicase inhibitor activity [direct assay: PMID 23721653]
- YRA1 acts in mRNA export from nucleus [genetic interaction: PMID 11979277]
- YRA1 acts in transcription-coupled nucleotide-excision repair [mutant phenotype: PMID 17537816]
Other statements:
- YRA1 (part of transcription export complex) [direct assay: PMID 11979277]